trehalose biosynthesis VII

Organisms with evidence: Thermoproteus tenax
Source: MetaCyc

Reaction steps:
1. UDP-α-D-glucose + D-glucopyranose => α,α-trehalose + UDP + H+ (RXN-9613)
   enzyme: trehalose synthase [Thermoproteus tenax], encoded by treT (Q703X2)

Genes (1): treT

Identifier: PWY-5985
Pathway class: Trehalose Biosynthesis
Expected taxonomic range: Deltaproteobacteria; Thermoprotei
